SNORD114-14 (Homo sapiens): relations recorded in Comparative Toxicogenomics Database

SNORD114-14 is affected by benzo[a]pyrene [PMID 27901495]; methylisothiazolinone [PMID 31629900].